reduced [NADH--hemoprotein reductase] (cpd42795) in ModelSEED biochemistry

Consumed in:
- O2 + Guaiacol + reduced [NADH--hemoprotein reductase] <=> H2O + Formaldehyde + H+ + Catechol + oxidized [NADH--hemoprotein reductase] (rxn54286)
- O2 + Anisole + reduced [NADH--hemoprotein reductase] <=> H2O + Formaldehyde + H+ + Phenol + oxidized [NADH--hemoprotein reductase] (rxn54287)
- O2 + 3-methoxycatechol + reduced [NADH--hemoprotein reductase] <=> H2O + Formaldehyde + H+ + Pyrogallol + oxidized [NADH--hemoprotein reductase] (rxn54288)
- O2 + guaethol + reduced [NADH--hemoprotein reductase] <=> H2O + H+ + Acetaldehyde + Catechol + oxidized [NADH--hemoprotein reductase] (rxn54289)
- O2 + 2-methylanisole + reduced [NADH--hemoprotein reductase] <=> H2O + Formaldehyde + H+ + o-Cresol + oxidized [NADH--hemoprotein reductase] (rxn54290)